CTNNA3: pathway-derived functional interactions
Reactome functional interaction network. Organism: Homo sapiens.

CTNNA3 is functionally linked, without direction, to [same complex] CDH1, CDH10, CDH11, CDH12, CDH13, CDH15, CDH16, CDH17, CDH18, CDH19, CDH20, CDH22, CDH23, CDH24, CDH3, CDH4, CDH5, CDH6, CDH7, CDH8, CDH9, CDHR1, CDHR2, CELSR1, CELSR2, CELSR3, CTNNB1, DCHS1, FAT1, FAT2, PCDH1, PCDH10, PCDH11X, PCDH11Y, PCDH12, PCDH15, PCDH20, PCDH7, PCDH8, PCDH9, PCDHA1, PCDHA10, PCDHA11, PCDHA12, PCDHA13, PCDHA2, PCDHA3, PCDHA4, PCDHA5, PCDHA6, PCDHA7, PCDHA8, PCDHA9, PCDHAC1, PCDHAC2, PCDHB1, PCDHB10, PCDHB11, PCDHB12, PCDHB13, PCDHB14, PCDHB15, PCDHB16, PCDHB2, PCDHB3, PCDHB4, PCDHB5, PCDHB6, PCDHB7, PCDHB8, PCDHGA1, PCDHGA10, PCDHGA11, PCDHGA12, PCDHGA2, PCDHGA3, PCDHGA5, PCDHGA6, PCDHGA7, PCDHGA8, PCDHGB1, PCDHGB2, PCDHGB4, PCDHGB6, PCDHGB7, PCDHGC3, PCDHGC4, PCDHGC5.